Candidate Homo sapiens genes, from OCR of the figure and alias matching: STAT1, STAT3, FOXO1, GRB2, GAB1, FRS2, TSC2

Caption: FGFs/FGFR1 signal pathway and the mechanisms of FGFR1 inhibitors. FGFs binding to the FGFR1 induces dimerization and the subsequent phosphorylation of the intracellular tyrosine kinase domain. Activation of downstream signaling occurs via FGFR substrate 2α (FRS2α), which is constitutively associated with the juxtamembrane region of FGFR. Phosphorylated FRS2 recruits the adaptor protein, growth factor receptor-bound protein 2 (GRB2), which then recruits the guanine nucleotide exchange factor SOS. The recruited SOS activates the RAS GTPase, which then activates the MAPK pathway. MAPK activates members of the ETS transcription factor family, ERK1/2, p38, and Jun N-terminal kinase pathways (JNK). The recruited GRB2 as well as recruits the adaptor protein GAB1, which then activates the PI3K, and after that phosphorylates the AKT. Next, then AKT has various activities including activation of the mTOR complex 1 by inhibition of the cytosolic tuberous sclerosis complex 2 (TSC2) and phosphorylation. And AKT pathway inhibits the activity of the forkhead box class transcription factor (FOXO1) bringing about it exiting the nucleus. Phospholipase C (PLC) binds to a phosphotyrosine and hydrolyzes phosphatidylinositol 4,5-bisphosphate (IP2) to phosphatidylinositol 3,4,5-triphosphate (IP3) and diacylglycerol (DAG), which then activates protein kinase C (PKC). The target gene expression is regulated by the activity of the signal transducer and activator of transcription STAT1 (signal transducer and activator of transcription), STAT3, and STAT5. The abnormal activation of the FGFs/FGFR pathway has an influence on physiological activity, such as anti-apoptotic, survival, and growth of cells (–). The mechanisms have been shown in the figure of small molecule inhibitors, peptide inhibitors, and monoclonal antibodies.
Paper: The 8p11 myeloproliferative syndrome: Genotypic and phenotypic classification and targeted therapy. Taotao Li, et al. Front Oncol. 2022;12:1015792. PMC9669583, F3
Pathway figure: 8p11 myeloproliferative syndrome: Genotypic and phenotypic classification and targeted therapy
